SPRYD4 (SPRY domain containing 4)
Signalling relations curated in SPIKE. Organism: Homo sapiens.

Interacts with: GRB2 (IP) [PMID 16893902]